Pathway model for fly-wasp mediated social learning
Social communication of predator-induced changes in Drosophila behavior and germ line physiology. Balint Z Kacsoh, et al. eLife. 2015;4:e07423. PMC4456452, Figure 17

Initial oviposition depression during the 0- to 24-hr acute response period and information transmission during social learning 24- to 48-hr periods are not coupled. Sustained oviposition depression requires learning and memory genes in both teachers and students. Alleles tested for indicated genes were ninaBP315, Orb2ΔQ, Adf1nal, dnc1, dncML, rut1, rut2080, FMR1B55, FMR13, amn1, amnX8, wg1, ewg1, ewg2, ewgNs4, and drice-RNAi, Dcp-1-RNAi, Dcp-11, Dcp-13.DOI: http://dx.doi.org/10.7554/eLife.07423.032

Possible Homo sapiens genes, matched automatically to the figure's text: AMN, FMR1, WG
